Riboflavin biosynthesis in Nitratiruptor sp. (strain SB155-2)

Class: Cofactor biosynthesis

Sub-pathway: riboflavin from 2-hydroxy-3-oxobutyl phosphate and 5-amino-6-(D-ribitylamino)uracil
Step 1 of 2: 6,7-dimethyl-8-ribityllumazine synthase, gene ribH (NIS_1361), UniProt A6Q4R0, EC 2.5.1.78
  (2S)-2-hydroxy-3-oxobutyl phosphate + 5-amino-6-(D-ribitylamino)uracil = 6,7-dimethyl-8-(1-D-ribityl)lumazine + phosphate + 2 H2O + H(+) [RHEA:26152]
  Evidence for the pathway: by sequence model
